[Protein ADP-ribosylarginine] hydrolase (gene ADPRH, UniProt P54922, HMDBP10630, locus 3q13.31-q13.33); also called ADP-ribose-L-arginine cleaving enzyme, ADP-ribosylarginine hydrolase

Organism: Homo sapiens
Type: enzyme
EC: 3.2.2.19
Location: Cytoplasmic
General function: Involved in magnesium ion binding
Specific function: Catalyzes the reverse reaction of mono-ADP-ribosylation.
Domains: ADP_ribosyl_GH (PF03747)

Reactions:
Protein-N(omega)-(ADP-D-ribosyl)-L-arginine + Water = Adenosine diphosphate ribose + protein-L-arginine (experimental data)

Associated metabolites:
ADP; L-Arginine; ADP-Ribosyl-L-arginine; Adenosine diphosphate ribose; Water

Gene Ontology:
Biological process: protein de-ADP-ribosylation; cellular protein modification process
Function: hydrolase activity, hydrolyzing n-glycosyl compounds; hydrolase activity, acting on glycosyl bonds; adp-ribosylarginine hydrolase activity; cation binding; ion binding; metal ion binding; binding; catalytic activity; hydrolase activity; magnesium ion binding
Molecular function: ADP-ribosylarginine hydrolase activity; magnesium ion binding
Process: protein amino acid de-adp-ribosylation; macromolecule metabolic process; protein modification process; metabolic process; post-translational protein modification; macromolecule modification

References:
PMID 14702039, PMID 15489334, PMID 8349667